Relations of Homo sapiens NR3C2 in PathBank, through Pathway Commons
Pathway Commons derived these pairs by rule from the database's reactions. Any PMIDs belong to those reactions, and may not test the pair.

NR3C2 is affected by aldosterone [PMID 8798622, 15362971, 15780662, 15974890, 17596522, 20207834 and 5 more].